# KLRD1
Organism: Homo sapiens

Complexes listed under this subunit:
CD94:NKG2A: KLRC1 x2, KLRD1 x2 [CellChatDB, CellPhoneDB, Cellinker, ComplexPortal, ICELLNET, PDB; PMID 18448674, 11513152, 15771571, 14755292, 20567250; PDB:3bdw]